iKS1317 (BioModels BIOMD0000001087): Peptidoglycan biosynthesis
Organism: an unnamed organism
10 reactions and 16 genes.
The model assigns no subsystems; reactions are grouped by the KEGG pathway of their KEGG reaction, so a group may be only a fragment of its pathway.

1. D-alanine-D-alanine ligase (ALAALAr), EC 6.3.2.4
   2 D-Alanine + ATP => ADP + D-Alanyl-D-alanine + H+ + Phosphate  (cytoplasm)
   Genes: ddl [SCO5560]

2. UDP-N-acetylmuramoyl-L-alanyl-D-glutamyl-meso-2,6-diaminopimeloyl-D-alanyl-D-alanine synthetase (UGMDDS), EC 6.3.2.10
   D-Alanyl-D-alanine + ATP + UDP-N-acetylmuramoyl-L-alanyl-D-gamma-glutamyl-meso-2,6-diaminopimelate => ADP + H+ + Phosphate + UDP-N-acetylmuramoyl-L-alanyl-D-glutamyl-meso-2,6-diaminopimeloyl-D-alanyl-D-alanine  (cytoplasm)
   Genes: SCO2088

3. phospho-N-acetylmuramoyl-pentapeptide-transferase (meso-2,6-diaminopimelate) (PAPPT3), EC 2.7.8.13
   Undecaprenyl phosphate + UDP-N-acetylmuramoyl-L-alanyl-D-glutamyl-meso-2,6-diaminopimeloyl-D-alanyl-D-alanine => Undecaprenyl-diphospho-N-acetylmuramoyl-L-alanyl-D-glutamyl-meso-2,6-diaminopimeloyl-D-alanyl-D-alanine + UMP  (cytoplasm)
   Genes: mraY [SCO2087]

4. UDP-N-acetylglucosamine-N-acetylmuramyl-(pentapeptide)pyrophosphoryl-undecaprenol N-acetylglucosamine transferase (UAGPT3), EC 2.4.1.227
   UDP-N-acetyl-D-glucosamine + Undecaprenyl-diphospho-N-acetylmuramoyl-L-alanyl-D-glutamyl-meso-2,6-diaminopimeloyl-D-alanyl-D-alanine => H+ + Undecaprenyl-diphospho-N-acetylmuramoyl-(N-acetylglucosamine)-L-ala-D-glu-meso-2,6-diaminopimeloyl-D-ala-D-ala + UDP  (cytoplasm)
   Genes: murG [SCO2084]

5. UDP-N-acetylglucosamine 1-carboxyvinyltransferase (UAGCVT), EC 2.5.1.7
   Phosphoenolpyruvate + UDP-N-acetyl-D-glucosamine => Phosphate + UDP-N-acetyl-3-O-(1-carboxyvinyl)-D-glucosamine  (cytoplasm)
   Genes: SCO2949 or SCO5998

6. UDP-N-acetylenolpyruvoylglucosamine reductase (UAPGR), EC 1.3.1.98
   H+ + NADPH + UDP-N-acetyl-3-O-(1-carboxyvinyl)-D-glucosamine => NADP+ + UDP-N-acetylmuramate  (cytoplasm)
   Genes: murB [SCO4643]

7. UDP-N-acetylmuramoyl-L-alanine synthetase (UAMAS), EC 6.3.2.8
   L-Alanine + ATP + UDP-N-acetylmuramate => ADP + H+ + Phosphate + UDP-N-acetylmuramoyl-L-alanine  (cytoplasm)
   Genes: SCO6060

8. UDP-N-acetylmuramoyl-L-alanyl-D-glutamate synthetase (UAMAGS), EC 6.3.2.9
   ATP + D-Glutamate + UDP-N-acetylmuramoyl-L-alanine => ADP + H+ + Phosphate + UDP-N-acetylmuramoyl-L-alanyl-D-glutamate  (cytoplasm)
   Genes: murD [SCO2086]

9. UDP-N-acetylmuramoyl-L-alanyl-D-glutamyl-meso-2,6-diaminopimelate synthetase (UAAGDS), EC 6.3.2.13
   meso-2,6-Diaminoheptanedioate + ATP + UDP-N-acetylmuramoyl-L-alanyl-D-glutamate => ADP + H+ + Phosphate + UDP-N-acetylmuramoyl-L-alanyl-D-gamma-glutamyl-meso-2,6-diaminopimelate  (cytoplasm)
   Genes: murE [SCO2089]

10. undecaprenyl-diphosphatase (UDCPDP), EC 3.6.1.27
   H2O + Undecaprenyl diphosphate => H+ + Phosphate + Undecaprenyl phosphate  (cytoplasm)
   Genes: SCO1047 or uppP [SCO1326] or SCO4133 or SCO6355 or SCO6356 or SCO6511 or uppP [SCO7047]

Genes: ddl, mraY, murE, SCO2949, SCO5998, murG, murD, SCO6060, murB, SCO1047, uppP, SCO4133, SCO6355, SCO6356, SCO6511, SCO2088